Pathway figure: Synthetic Pathway Toward Boranils 1–6BF2 and Chiral BINOL-Boranils 1–6Bbin
Paper: Synthesis, Photophysical,
and Chiroptical Properties
of Optically Active BINOL-Boranil Enantiomers. Samuel Decorps, et al. ACS Omega. 2026 Mar 26;11(14). PMC13084388, F1
